Source: MetaCyc pathway diagram

Processes:
1. 2 H+ + senecionine + O2 + NADPH => senecionine N-oxide + H2O + NADP+
   catalysed by: Pno; senecionine N-oxygenase

This is the pathway senecionine N-oxide biosynthesis

Identifier: PWY-6852
